MNXR134738: reaction in the MetaNetX namespace

Reaction: 1-piperideine = L-lupinate
Not balanced or not checked.

The same reaction in each source database:
- ModelSEED rxn04570: Piperideine = Lupinate
